A KEGG ortholog group

## Functional classification
KEGG Orthology (KO) > Not Included in Pathway or Brite > Unclassified: metabolism > Enzymes with EC numbers
Enzymes > 1. Oxidoreductases > 1.1  Acting on the CH-OH group of donors > 1.1.98  With other, known, physiological acceptors > 1.1.98.4  F420H2:quinone oxidoreductase

Name of this ortholog: F420H2:quinone oxidoreductase subunit K
KEGG ortholog K22178
Symbol: fqoK
EC: 1.1.98.4

## Cross-references
GO: 0052755

## References
Bruggemann H et al. Structure of the F420H2:quinone oxidoreductase of Archaeoglobus fulgidus identification and overproduction of the F420H2-oxidizing subunit. Eur J Biochem 267:5810-4 (2000) doi:10.1046/j.1432-1327.2000.01657.x
